Pentose phosphate pathway in Flavobacterium psychrophilum (strain ATCC 49511 / DSM 21280 / CIP 103535 / JIP02/86)

Class: Carbohydrate degradation

Sub-pathway: D-glyceraldehyde 3-phosphate and beta-D-fructose 6-phosphate from D-ribose 5-phosphate and D-xylulose 5-phosphate (non-oxidative stage)
Step 2 of 3: Transaldolase, gene tal (FP1048), UniProt A6GYG9, EC 2.2.1.2
  D-sedoheptulose 7-phosphate + D-glyceraldehyde 3-phosphate = D-erythrose 4-phosphate + beta-D-fructose 6-phosphate [RHEA:17053]
  Location: Cytoplasm
  Evidence for the pathway: by sequence model
